Caption: The COX-2/TxA2 pathway is a crucial mechanism underlying the toxicity reducing and efficacy enhancing effects of glycyrrhizin (GL) and glycyrrhetinic acid (GA) to NSAIDs/DMARDs. TNF, Tumor necrosis factor; IL, interleukin; RA FLS, rheumatoid arthritis fibroblast-like synoviocytes; COX, cyclooxygenase; TxA2, thromboxane A2; TP, thromboxane A2 receptor; PGH2, prostaglandin H2; PGE2, prostaglandin E2; NSAIDs, nonsteroidal anti-inflammatory drugs; DMARDs, disease modifying antirheumatic drugs; NF-κB, nuclear factor κB; CREB, cAMP response element-binding protein; MAPKs, mitogen activated protein kinases; PI3K, phosphoinositide-3-kinase; VEGF, vascular endothelial growth factor; ACTN1, α-actinin-1; MMPs, matrix metalloproteinase.
Paper: Glycyrrhiza glabra (Licorice). Michael T. Murray. Textbook of Natural Medicine. 2020 :641-647.e3. PMC7348626, Fig. 85.3
Pathway figure: COX-2/TxA2 pathway is a crucial mechanism underlying the toxicity reducing and efficacy enhancing effects of glycyrrhizin (GL) and glycyrrhetinic acid (GA) to NSAIDs/DMARDs
